# Other types of O-glycan biosynthesis
KEGG reference pathway map00514
Class: Metabolism > Glycan biosynthesis and metabolism

O-linked glycosylation is the attachment of monosaccharides to the hydroxyl groups of amino acids, mostly serine and threonine, and is found in eukaryotes, archaea and bacteria. O-glycans exhibit diverse types of modifications where the innermost monosaccharide is N-acetylgalactosamine (map00512), mannose in mammals (map00515), and others (this map) including N-acetylglucosamine, fucose, glucose, galactose, mannose in yeast and arabinose in plants.

Reactions:
Reaction R03380: UDP-alpha-D-galactose + Procollagen 5-hydroxy-L-lysine <=> UDP + 5-(D-Galactosyloxy)-L-lysine-procollagen [EC 2.4.1.50]. Catalysed by collagen beta-1,O-galactosyltransferase (GLT25D, K11703); lysyl hydroxylase/galactosyltransferase/glucosyltransferase (PLOD3, K13646). Genes: human COLGALT2, COLGALT1, PLOD3.
Reaction R04491: UDP-glucose + 5-(D-Galactosyloxy)-L-lysine-procollagen <=> UDP + 1,2-D-Glucosyl-5-D-(galactosyloxy)-L-lysine-procollagen [EC 2.4.1.66]. Catalysed by lysyl hydroxylase/galactosyltransferase/glucosyltransferase (PLOD3, K13646). Genes: human PLOD3.
Reaction R05907: UDP-N-acetyl-D-galactosamine + [Protein]-L-serine <=> UDP + Tn antigen [EC 2.4.1.41]. Catalysed by polypeptide N-acetylgalactosaminyltransferase (GALNT, K00710). Genes: human POC1B-GALNT4, GALNT6, GALNT5, GALNT13, GALNT15, GALNTL5, GALNT1, GALNT2, GALNT3, GALNT8, GALNT18, GALNTL6, GALNT9, GALNT7, GALNT10, GALNT16, GALNT11, GALNT17, GALNT14, GALNT12, GALNT4.
Reaction R05908: UDP-D-galactose + Tn antigen <=> UDP + Thomsen-Friedenreich antigen [EC 2.4.1.122]. Catalysed by glycoprotein-N-acetylgalactosamine 3-beta-galactosyltransferase (C1GALT1, K00731); C1GALT1-specific chaperone 1 (C1GALT2, C1GALT1C1, K09653). Genes: human C1GALT1, C1GALT1C1, C1GALT1C1L.
Reaction R07620: Dolichyl phosphate D-mannose + [Protein]-L-serine <=> Dolichyl phosphate + G13027 [EC 2.4.1.109]. Catalysed by dolichyl-phosphate-mannose-protein mannosyltransferase (POMT, pmt, K00728). Genes: human POMT1, POMT2; budding yeast PMT2, PMT5, PMT1, PMT7, PMT6, PMT4, PMT3.
Reaction R09290: UDP-D-xylose + G13051 <=> UDP + G03532 [EC 2.4.2.42]. Catalysed by UDP-D-xylose:beta-D-glucoside alpha-1,3-D-xylosyltransferase (GXYLT, K13676). Genes: human GXYLT1, GXYLT2.
Reaction R09295: GDP-L-fucose + [Protein]-L-serine <=> GDP + G13052 [EC 2.4.1.221]. Catalysed by peptide-O-fucosyltransferase (POFUT1_2, K03691). Genes: human POFUT2, POFUT1; Arabidopsis AT1G17270, AT1G53770, AT5G50420.
Reaction R09296: UDP-N-acetyl-D-glucosamine + G13052 <=> UDP + G13053 [EC 2.4.1.222]. Catalysed by fringe (FNG, K05948). Genes: human LFNG, MFNG, RFNG.
Reaction R09297: CMP-N-acetylneuraminate + G13054 <=> CMP + G05914 [EC 2.4.3.6]. Catalysed by N-acetyllactosaminide alpha-2,3-sialyltransferase (sialyltransferase 6) (ST3GAL3, K00781). Genes: human ST3GAL3.
Reaction R09298: CMP-N-acetylneuraminate + G13054 <=> CMP + G10982 [EC 2.4.3.1]. Catalysed by beta-galactoside alpha-2,6-sialyltransferase (sialyltransferase 1) (ST6GAL1, K00778); beta-galactoside alpha-2,6-sialyltransferase (sialyltransferase 2) (ST6GAL2, K00779). Genes: human ST6GAL1, ST6GAL2.
Reaction R09299: UDP-D-galactose + G13053 <=> UDP + G13054 [EC 2.4.1.-]. Catalysed by beta-1,4-galactosyltransferase 1 (B4GALT1, K07966); beta-1,4-galactosyltransferase 2 (B4GALT2, K07967); beta-1,4-galactosyltransferase 3 (B4GALT3, K07968). Genes: human B4GALT1, B4GALT2, B4GALT3.
Reaction R09300: GDP-D-mannose + G13027 <=> GDP + G10737 [EC 2.4.1.-]. Catalysed by alpha 1,2-mannosyltransferase (KTR1_3, K10967). Genes: budding yeast KTR3, KRE2, KTR1.
Reaction R09301: GDP-D-mannose + G10737 <=> GDP + G10842 [EC 2.4.1.-]. Catalysed by alpha 1,2-mannosyltransferase (KTR1_3, K10967). Genes: budding yeast KTR3, KRE2, KTR1.
Reaction R09302: GDP-D-mannose + G10842 <=> GDP + G10843. Catalysed by alpha 1,3-mannosyltransferase (MNN1, K05538); alpha 1,3-mannosyltransferase (MNT2, K10968); alpha 1,3-mannosyltransferase (MNT3, K10969). Genes: budding yeast MNN1, MNT4, MNT2, MNT3.
Reaction R09303: GDP-D-mannose + G10843 <=> GDP + G11055 [EC 2.4.1.-]. Catalysed by alpha 1,3-mannosyltransferase (MNN1, K05538); alpha 1,3-mannosyltransferase (MNT2, K10968); alpha 1,3-mannosyltransferase (MNT3, K10969). Genes: budding yeast MNN1, MNT4, MNT2, MNT3.
Reaction R09304: UDP-N-acetyl-D-glucosamine + [Protein]-L-serine <=> UDP + G12573 [EC 2.4.1.255]. Catalysed by protein O-GlcNAc transferase (OGT, K09667); EGF domain-specific O-GlcNAc transferase (EOGT, K18134). Genes: human OGT, EOGT; Arabidopsis SEC, SPY.
Reaction R09315: UDP-D-glucose + [Protein]-L-serine <=> UDP + G13051 [EC 2.4.1.376]. Catalysed by EGF-domain serine glucosyl/xylosyltransferase (POGLUT1, RUMI, K13667). Genes: human POGLUT1.
Reaction R09316: UDP-D-glucose + G13052 <=> UDP + G10981 [EC 2.4.1.-]. Catalysed by UDP-glucose:O-linked fucose beta-1,3-glucosyltransferase (B3GALTL, K13675). Genes: human B3GLCT.
Reaction R12482: UDP-D-glucuronate + Thomsen-Friedenreich antigen <=> UDP + Glucuronylated core 1 glycans (linear) [EC 2.4.1.135]. Catalysed by beta-1,3-glucuronyltransferase P (GlcAT-P, K23840).
Reaction R12637: UDP-D-xylose + G03532 <=> UDP + G10913 [EC 2.4.2.62]. Catalysed by xylosyl alpha-1,3-xylosyltransferase (XXYLT1, K23800). Genes: human XXYLT1.

Other orthologs on the map:
peptide-O-fucosyltransferase (FUT10, POFUT3, K09669) [EC 2.4.1.221]: human POFUT3
alpha 1,2-mannosyltransferase (MNN25, K10970) [EC 2.4.1.-]
alpha 1,2-galactosyltransferase (GMA12, K10971) [EC 2.4.1.-]
peptide-O-fucosyltransferase (FUT11, POFUT4, K11257) [EC 2.4.1.221]: human POFUT4
peptidyl serine alpha-galactosyltransferase (SGT1, K20781) [EC 2.4.1.-]
hydroxyproline O-arabinosyltransferase (HPAT, K20782) [EC 2.4.2.58]
arabinosyltransferase (RRA, K20783) [EC 2.4.2.-]
arabinosyltransferase (XEG113, K20784) [EC 2.4.2.-]

Cross-references:
GO: 0006493

References:
Kizuka Y and Oka S. Regulated expression and neural functions of human natural killer-1 (HNK-1) carbohydrate. Cell Mol Life Sci 69:4135-47 (2012) doi:10.1007/s00018-012-1036-z
Lommel M and Strahl S. Protein O-mannosylation: conserved from bacteria to humans. Glycobiology 19:816-28 (2009) doi:10.1093/glycob/cwp066
PubMed ids linked to this entry: 19429925, 22669261
